3-demethoxyubiquinone 3-hydroxylase (NADH)
Rhea reaction RHEA:82855

Enzyme classification: EC 1.14.13.253, 3-demethoxyubiquinone 3-hydroxylase (NADH)
Equation: 2-methoxy-5-methyl-6-all-trans-nonaprenyl-1,4-benzoquinone + NADH + O2 = 3-demethylubiquinone-9 + NAD(+) + H2O
Participants:
- 2-methoxy-5-methyl-6-all-trans-nonaprenyl-1,4-benzoquinone [2-nonaprenyl-3-methyl-6-methoxy-1,4-benzoquinone]: CHEBI:183116; formula C53H80O3, charge 0; SMILES COC1=CC(=O)C(C)=C(C/C=C(\C)CC/C=C(\C)CC/C=C(\C)CC/C=C(\C)CC/C=C(\C)CC/C=C(\C)CC/C=C(\C)CC/C=C(\C)CCC=C(C)C)C1=O
- NADH [NADH(2−)]: CHEBI:57945; formula C21H27N7O14P2, charge -2; SMILES NC(=O)C1=CN([C@@H]2O[C@H](COP(=O)([O-])OP(=O)([O-])OC[C@H]3O[C@@H](n4cnc5c(N)ncnc54)[C@H](O)[C@@H]3O)[C@@H](O)[C@H]2O)C=CC1
- O2 [dioxygen]: CHEBI:15379; formula O2, charge 0; SMILES O=O
- 3-demethylubiquinone-9 [3-demethylubiquinone-9(1−)]: CHEBI:58417; formula C53H79O4, charge -1; SMILES COC1=C([O-])C(=O)C(C)=C(C/C=C(\C)CC/C=C(\C)CC/C=C(\C)CC/C=C(\C)CC/C=C(\C)CC/C=C(\C)CC/C=C(\C)CC/C=C(\C)CCC=C(C)C)C1=O
- NAD(+) [NAD(1−)]: CHEBI:57540; formula C21H26N7O14P2, charge -1; SMILES NC(=O)c1ccc[n+]([C@@H]2O[C@H](COP(=O)([O-])OP(=O)([O-])OC[C@H]3O[C@@H](n4cnc5c(N)ncnc54)[C@H](O)[C@@H]3O)[C@@H](O)[C@H]2O)c1
- H2O [water]: CHEBI:15377; formula H2O, charge 0; SMILES O
Reaction SMILES (left to right): COC1=CC(=O)C(C)=C(C/C=C(\C)CC/C=C(\C)CC/C=C(\C)CC/C=C(\C)CC/C=C(\C)CC/C=C(\C)CC/C=C(\C)CC/C=C(\C)CCC=C(C)C)C1=O.NC(=O)C1=CN([C@@H]2O[C@H](COP(=O)([O-])OP(=O)([O-])OC[C@H]3O[C@@H](N4C=NC5=C4N=CN=C5N)[C@H](O)[C@@H]3O)[C@@H](O)[C@H]2O)C=CC1.O=O>>COC1=C([O-])C(=O)C(C)=C(C/C=C(\C)CC/C=C(\C)CC/C=C(\C)CC/C=C(\C)CC/C=C(\C)CC/C=C(\C)CC/C=C(\C)CC/C=C(\C)CCC=C(C)C)C1=O.NC(=O)C1=CC=C[N+]([C@@H]2O[C@H](COP(=O)([O-])OP(=O)([O-])OC[C@H]3O[C@@H](N4C=NC5=C4N=CN=C5N)[C@H](O)[C@@H]3O)[C@@H](O)[C@H]2O)=C1.[H]O[H]
Status: approved, chemically balanced.
Gene Ontology function: GO:0160224 3-demethoxyubiquinone 3-hydroxylase (NADH) activity
Specific form of: a 5-methoxy-2-methyl-3-(all-trans-polyprenyl)benzoquinone + NADH + O2 = a 3-demethylubiquinone + NAD(+) + H2O (RHEA:81211)

Literature: PMID:38425362
